Automatic matches of the figure's words to Homo sapiens gene names (unchecked): TCEA1

Caption: The sulfur assimilation pathway. Shown is a schematic representation of the sulfur assimilation pathway and its connection to reactions catalyzed by the enzyme CysG. The enzyme complex CysIJ requires a 4Fe-4S cluster and the cofactor siroheme. Gene products catalyzing various reactions are indicated by the relevant arrows.
Paper: Cobalt Targets Multiple Metabolic Processes in Salmonella enterica . Michael P. Thorgersen, et al. J Bacteriol. 2007 Nov;189(21):7774-7781. PMC2168735, F2
Pathway figure: The sulfur assimilation pathway
